DNA polymerase delta complex
Organism: Drosophila melanogaster
Complex Portal accession: CPX-2421
Also called: Pol delta complex

Believed to be the major polymerase for the elongation of both leading and lagging strands of chromosomal DNA in eukaryotic cells duringDNA synthesis. A multi-subunit enzyme in which PolD1 encodes the catalytic subunit with polymerase and 3'-5' exonuclease proofreading activities.

Gene Ontology: delta DNA polymerase complex (GO:0043625); DNA-directed DNA polymerase activity (GO:0003887); 3'-5'-exodeoxyribonuclease activity (GO:0008296); double-stranded DNA binding (GO:0003690); DNA-dependent DNA replication (GO:0006261)

Components:
tetra-mu3-sulfido-tetrairon(1+) (CHEBI:33723), 1 copy
PolD1 (DNA polymerase delta catalytic subunit, UniProt P54358), 1 copy
PolD2 (DNA polymerase delta subunit 2, UniProt Q9W088)
PolD3 (DNA polymerase delta subunit 3, UniProt Q9Y118)

EC: 2.7.7.7, 3.1.11
Rhea reactions: RHEA:22508
Evidence: biological system reconstruction evidence based on inference from background scientific knowledge used in manual assertion (ECO:0005547)
References: PMID 30005324, PMID 31933406, PMID 31100062